Text mining of the figure suggests these Homo sapiens genes: SYK, TNF, HLA-E

Caption: Molecular factors govern adaptive NK cell function. Fc segment of Abs can take shape specific signal of adaptive NK cells to recognize target cells by binding to CD16. NKG2C, CD2, TIGIT, and other unknown molecules may act as crucial signaling pathway for the activation or inhibition of adaptive NK cells. IL-12, IL-18, and other cytokines together constitute the pro-inflammatory cytokine signal, which guides adaptive NK cell differentiation, expansion, and activation. Epigenetic programming promotes stochastic DNA methylation-dependent allelic silencing of FCER1G, SYK, and SH2D1B. These ultimately contribute to IFNG promoter hypomethylation and format heterogeneous adaptive NK cell repertoire. The up-regulation of ARID5B and its inducing UQCRB with low H3K9Me2 in the promoter region alter metabolic reprogramming, prolong survival, and motivate abundant IFN-γ secretion of adaptive NK cells. Abs, antibodies; CD, cluster of differentiation; TIGIT, T-cell immunoglobulin and ITIM domain; interleukin, IL; IFN-γ, Interferon-gamma; TNF-α, Tumor necrosis factor alpha; and ARID5B, AT-rich interaction domain 5.
Paper: Biology and Clinical Relevance of HCMV-Associated Adaptive NK Cells. Fei Gao, et al. Front Immunol. 2022;13:830396. PMC9022632, F2
Pathway figure: Biology and Clinical Relevance of HCMV-Associated Adaptive NK Cells
